PLCG2
Organism: Homo sapiens
Identifier: P16885
Protein name: 1-phosphatidylinositol 4,5-bisphosphate phosphodiesterase gamma-2

Regulation collected from pathway and interaction resources:
- BTK (Tyrosine-protein kinase BTK) activates PLCG2 [Cui2007, HPRD, HPRD-phos, KEGG, KEGG-MEDICUS, PhosphoNetworks, PhosphoPoint, PhosphoSite, REACH, RLIMS-P, SIGNOR, SPIKE, Sparser, Wang, dbPTM, iPTMnet, phosphoELM; PMID 11507089, 12181444, 16497976, 19901323, 7682059, 17290227, 11606584, 14656219, 15144186, 15184383, 12780340, 30344948, 33419778, 34141433, 34607960, 12235209, 16227088, 18300055, 21074890, 29455639, 30237801, 33122850, 15509800, 19690332, 17239630]
- LYN (Tyrosine-protein kinase Lyn) activates PLCG2 [BEL-Large-Corpus, HPRD, HPRD-phos, InnateDB, NetPath, PhosphoPoint, PhosphoSite, SIGNOR, SPIKE, Wang, iPTMnet, phosphoELM; PMID 12181444, 16497976, 19901323, 7682059, 15144186, 10469124, 10981967, 11507089, 11606584, 14656219, 8395016, 15212693]
- FYN (Tyrosine-protein kinase Fyn) activates PLCG2 [HPRD, HPRD-phos, PhosphoNetworks, PhosphoPoint, PhosphoSite, SIGNOR, SPIKE, Wang, iPTMnet, phosphoELM; PMID 12181444, 16497976, 19901323, 7682059, 15144186, 8395016, 11507089, 11606584, 14656219, 16713569]
- LCK (Tyrosine-protein kinase Lck) activates PLCG2 [HPRD, HPRD-phos, NetworKIN, PhosphoNetworks, PhosphoPoint, PhosphoSite, SIGNOR, Wang, iPTMnet, phosphoELM; PMID 12181444, 16497976, 19901323, 7682059, 15144186, 11507089, 11606584, 14656219, 17570479, 15184383]
- EGFR (Epidermal growth factor receptor) activates PLCG2 [DOMINO, HINT, IntAct, KEGG-MEDICUS, Lit-BM-17, NetworKIN, PhosphoPoint, SPIKE, Wang; PMID 16273093, 22973453, 24658140, 25402006, 25241761, 31980649, 35512704, 17570479]
- HCK (Tyrosine-protein kinase HCK) activates PLCG2 [HPRD, HPRD-phos, PhosphoPoint, PhosphoSite, SIGNOR, Wang, iPTMnet, phosphoELM; PMID 12181444, 16497976, 19901323, 7682059, 15144186, 11507089, 11606584, 14656219]
- SRC (Proto-oncogene tyrosine-protein kinase Src) activates PLCG2 [HPRD, Li2012, PhosphoSite, Wang, iPTMnet, phosphoELM; PMID 11507089, 11606584, 12181444, 14656219, 15144186, 7682059, 30819914]
- SYK (Tyrosine-protein kinase SYK) activates PLCG2 [Cui2007, HINT, HPRD, InnateDB, KEGG, NetPath, PhosphoPoint, PhosphoSite, SIGNOR, SPIKE, Wang, iPTMnet, phosphoELM; PMID 10469124, 16449524, 10933389, 12470302, 12771181, 19783684, 25955968]
- BLNK (B-cell linker protein) activates PLCG2 [Cui2007, HPRD, KEGG, KEGG-MEDICUS, NetPath, SPIKE, Wang; PMID 11274146, 10438904, 16189514]
- ERBB2 (Receptor tyrosine-protein kinase erbB-2) activates PLCG2 [DOMINO, HINT, Lit-BM-17, PhosphoPoint, SPIKE, Wang; PMID 16273093, 22973453, 25241761]
- LCP2 (Lymphocyte cytosolic protein 2) activates PLCG2 [HPRD, SPIKE, Wang; PMID 10469124, 16189514]
- PIK3R1 (Phosphatidylinositol 3-kinase regulatory subunit alpha) activates PLCG2 [DOMINO, Lit-BM-17, SPIKE, Wang; PMID 17474147, 25241761]
- BLK (Tyrosine-protein kinase Blk) activates PLCG2 [HPRD, KEGG, PhosphoPoint, Wang; PMID 8395016]
- CSF1R (Macrophage colony-stimulating factor 1 receptor) activates PLCG2 [SIGNOR; PMID 24890514]
- FLT1 (Vascular endothelial growth factor receptor 1) acts on PLCG2 [HPRD, PhosphoPoint, Wang; PMID 9398617]
- INPP5D (Phosphatidylinositol 3,4,5-trisphosphate 5-phosphatase 1) inhibits PLCG2 [SIGNOR; PMID 32323266]
- ITK (Tyrosine-protein kinase ITK/TSK) activates PLCG2 [HPRD, PhosphoPoint, SPIKE, Wang; PMID 15184383]
- JAK1 (Tyrosine-protein kinase JAK1) acts on PLCG2 [HPRD, InnateDB, PhosphoPoint; PMID 14978237]
- JAK2 (Tyrosine-protein kinase JAK2) acts on PLCG2 [HPRD, InnateDB, PhosphoPoint; PMID 14978237]
- KDR (Vascular endothelial growth factor receptor 2) acts on PLCG2 [HPRD, PhosphoPoint, Wang; PMID 9398617]
- PRKD1 (Serine/threonine-protein kinase D1) acts on PLCG2 [HPRD, NetPath, PhosphoPoint, SPIKE, Wang; PMID 8885868]
- TEC (Tyrosine-protein kinase Tec) activates PLCG2 [HPRD, Li2012, PhosphoPoint, SPIKE, iPTMnet; PMID 15184383]
- TRPM7 (Transient receptor potential cation channel subfamily M member 7) activates PLCG2 [PhosphoSite, REACH, SIGNOR, Sparser; PMID 22759789]
- Signalling regulators without a cited paper, each activates PLCG2: EPO, ERBB3, ERBB4, HCST, ICAM1, IGF1R, PIK3CA, PIK3CB, PIK3CD, PIK3CG, PIK3R2, PIK3R3, PIK3R5 [Wang]; GNAQ, GRAP2+LAT+LCP2+VAV1, GRAP2+LAT+LCP2+VAV2, GRAP2+LAT+LCP2+VAV3 [KEGG-MEDICUS]; PDGFRA, PDGFRB [KEGG-MEDICUS, Wang]
- Signalling regulators without a cited paper, each inhibits PLCG2: IBTK, SH3BP5 [Wang]
- AR (Androgen receptor) regulates transcription of PLCG2 [HTRIdb; PMID 20610535]
- Small molecules without a cited paper, each acts on PLCG2: 24821094 [CancerDrugsDB]
- Phosphorylation at Tyr743 by LCK [KEA, PhosphoSite, phosphoELM; PMID 12181444]; FYN [KEA, PhosphoSite, phosphoELM; PMID 12181444]; LYN [KEA, PhosphoSite, phosphoELM; PMID 12181444]
- Phosphorylation at Tyr753 by BTK [HPRD, KEA, PhosphoNetworks, PhosphoSite, REACH, RLIMS-P, SIGNOR, Sparser, dbPTM, phosphoELM; PMID 11507089, 11606584, 12181444, 15144186, 16227088, 18300055, 29455639, 33122850, 19690332]; LYN [BEL-Large-Corpus, HPRD, KEA, PhosphoSite, SIGNOR, phosphoELM; PMID 11507089, 11606584, 12181444, 15144186, 7682059, 15212693]; LCK [HPRD, KEA, PhosphoSite, SIGNOR, phosphoELM; PMID 11507089, 11606584, 12181444, 15144186, 7682059]; FYN [HPRD, KEA, PhosphoSite, SIGNOR, phosphoELM; PMID 11507089, 11606584, 12181444, 15144186, 7682059]; SRC [HPRD, KEA, PhosphoSite, phosphoELM; PMID 11507089, 11606584, 12181444, 15144186]; HCK [HPRD, KEA, PhosphoSite, SIGNOR, phosphoELM; PMID 12181444, 15144186, 7682059]
- Phosphorylation at Tyr759 by BTK [HPRD, KEA, PhosphoSite, REACH, SIGNOR, Sparser, dbPTM, phosphoELM; PMID 12181444, 16497976, 19901323, 7682059, 11507089, 11606584, 14656219, 17290227, 12235209, 16227088, 18300055, 29455639, 30237801, 33122850, 19690332]; LYN [BEL-Large-Corpus, HPRD, KEA, PhosphoSite, SIGNOR, phosphoELM; PMID 12181444, 16497976, 19901323, 7682059, 11507089, 11606584, 14656219, 15212693]; LCK [HPRD, KEA, PhosphoSite, SIGNOR, phosphoELM; PMID 12181444, 16497976, 19901323, 7682059, 11507089, 11606584, 14656219]; FYN [HPRD, KEA, PhosphoNetworks, PhosphoSite, SIGNOR, phosphoELM; PMID 12181444, 16497976, 19901323, 7682059, 11507089, 11606584, 14656219]; HCK [HPRD, KEA, PhosphoSite, SIGNOR, phosphoELM; PMID 12181444, 16497976, 19901323, 7682059, 11507089, 11606584, 14656219]; SRC [HPRD, KEA, Li2012, PhosphoSite, phosphoELM; PMID 11507089, 11606584, 12181444, 14656219, 7682059]; SYK [HPRD, PhosphoSite, phosphoELM]
- Phosphorylation at Thr1045 by TRPM7 [PhosphoSite, REACH, SIGNOR; PMID 22759789]
- Phosphorylation at Ser1164 by TRPM7 [PhosphoSite, REACH, SIGNOR, Sparser; PMID 22759789]
- Phosphorylation at Tyr1197 by LCK [HPRD, KEA, PhosphoSite, phosphoELM; PMID 17570479, 15184383]; BTK [HPRD, KEA, PhosphoSite, SIGNOR, phosphoELM; PMID 11507089, 15184383]
- Phosphorylation at Tyr1217 by BTK [HPRD, KEA, PhosphoNetworks, PhosphoSite, REACH, SIGNOR, Sparser, phosphoELM; PMID 11507089, 16497976, 19901323, 15184383, 21074890, 17239630]; LCK [HPRD, PhosphoNetworks, PhosphoSite, phosphoELM; PMID 15184383]
- Binding partners, no direction known: CBLB [HPRD, SPIKE; PMID 12093870, 16189514]; CD19 [HPRD, NetPath, SPIKE, Wang; PMID 10706702, 15187135]; DAPP1 [HPRD, NetPath, SPIKE, Wang; PMID 10770799]; EPOR [HPRD, SPIKE, Wang; PMID 15644415, 15953601, 17145710]; FCER1G [HPRD, InnateDB; PMID 10469124]; GAB2 [HPRD, KEGG, NetPath; PMID 12135708, 17053833]; GRB2 [HINT, InnateDB; PMID 10469124]; ITPR1 [KEGG, Wang]; LAT [HINT, HPRD, Lit-BM-17, SPIKE, Wang; PMID 10469124, 24642916, 27221712, 16189514]; LAT2 [HPRD, SPIKE; PMID 12514734, 16713569]; LIME1 [HPRD, NetPath, SPIKE, Wang; PMID 16249387]; PLCG2 [HINT, HPRD, InnateDB, MPPI, NetPath; PMID 10469124, 19394299, 9819383, 17053833, 19783684]; RASGRP3 [KEGG, Wang]; SH3BP2 [HPRD, Wang; PMID 11390470]; SHC1 [BioGRID, HPRD; PMID 10623845]

Intercellular roles and location: intracellular, receptor
SIGNOR pathways: B-cell activation
NetPath pathways: B cell receptor (BCR); Corticotropin-releasing hormone (CRH); Epidermal growth factor receptor (EGFR); Interleukin-4 (IL-4); Kit Receptor; Leptin; Receptor activator of nuclear factor kappa-B ligand (RANKL); T Cell Receptor (TCR)